Text mining of the figure suggests these Homo sapiens genes: GLS, MTOR, GOLM1

Caption: Glutamine-dependent regulation of BMSC osteogenic and adipocyte differentiation. The black arrows represent the signaling pathway in osteogenic differentiation regulated by glutamine; meanwhile, the gray arrows represent the signaling pathway in adipogenic differentiation.
Paper: Glutamine Metabolism Is Essential for Stemness of Bone Marrow Mesenchymal Stem Cells and Bone Homeostasis. Tao Zhou, et al. Stem Cells Int. 2019;2019:8928934. PMC6757285, F1
Pathway figure: Glutamine-dependent regulation of BMSC osteogenic and adipocyte differentiation
